Phentolamine
Chilo suppressalis, Comparative Toxicogenomics Database, MeSH D010646

Interactions in context:
- Phentolamine inhibits the reaction [[Octopamine results in increased activity of OCTBETA2R protein] which results in increased abundance of Cyclic AMP] (PMID 22786641)
